MNXR183678: pro-opiomelanocortin converting enzyme

Reaction: 2 Peptides-holder (MNXM1091371) = a prohormone (MNXM21219) + H2O (WATER)
Not balanced or not checked.
Compounds:
- Peptides-holder (MNXM1091371; seedM:cpd36163), C2H3NO2*2, charge 0, SMILES [*][NH2+][C@@H]([*])C(=O)[O-]
- a prohormone (MNXM21219; metacycM:prohormone)
- H2O (WATER; mnx:WATER), H2O, charge 0, SMILES [H]O[H]
EC numbers: 3.4.23.17 (pro-opiomelanocortin converting enzyme)

The same reaction in each source database:
- ModelSEED rxn40805: H2O + prohormone = 2 Peptides-holder
